PRDM8 (PR/SET domain 8)
Homo sapiens, CollecTRI

Content: signed transcription factor to target gene interactions collected from curated and text-mined resources

Repressed targets (1):
- CYP17A1 (cytochrome P450 family 17 subfamily A member 1): GEREDB; PMID 19646955
